CNGB1: pathway-derived functional interactions
Reactome functional interaction network. Organism: Homo sapiens.

CNGB1 is acted on by [activation] GNAT1, PDE6A, PDE6B, PDE6G.
CNGB1 is functionally linked, without direction, to [same complex, same reaction] CALM3.
CNGB1 is functionally linked, without direction, to [same complex, shared input] EXOC1, EXOC2, EXOC3, EXOC4, EXOC5, EXOC6, EXOC7, EXOC8.
CNGB1 is functionally linked, without direction, to [same complex] ASAP1, CNGA1, CNGA2, CNGA4, RAB11A, RAB11FIP3, RAB3IP, RAB8A.